# diphosphate---fructose-6-phosphate 1-phosphotransferase
EC 2.7.1.90
Class: Transferases > Transferring phosphorus-containing groups > Phosphotransferases with an alcohol group as acceptor
Systematic name: diphosphate:D-fructose-6-phosphate 1-phosphotransferase
Also called: 6-phosphofructokinase (pyrophosphate); pyrophosphate-fructose 6-phosphate 1-phosphotransferase; inorganic pyrophosphate-dependent phosphofructokinase; inorganic pyrophosphate-phosphofructokinase; pyrophosphate-dependent phosphofructo-1-kinase; pyrophosphate-fructose 6-phosphate phosphotransferase

[Reaction]
- diphosphate + D-fructose 6-phosphate = phosphate + D-fructose 1,6-bisphosphate

[Reactions in KEGG]
- Diphosphate + D-Fructose 6-phosphate <=> Orthophosphate + D-Fructose 1,6-bisphosphate (R00764)
- Diphosphate + beta-D-Fructose 6-phosphate <=> Orthophosphate + beta-D-Fructose 1,6-bisphosphate (R02073)

[Substrates]
- diphosphate; D-fructose 6-phosphate

[Products]
- phosphate; D-fructose 1,6-bisphosphate

[Pathways]
- Glycolysis / Gluconeogenesis (map00010)
- Pentose phosphate pathway (map00030)
- Fructose and mannose metabolism (map00051)
- Metabolic pathways (map01100)
- Biosynthesis of secondary metabolites (map01110)
- Microbial metabolism in diverse environments (map01120)

[Comment]
- The enzyme catalyses a similar reaction to EC 2.7.1.11, 6-phosphofructokinase, but utilizes diphosphate instead of ATP as the the phosphate donor. It has been described in higher plants, primitive eukaryotes, bacteria, and archaea.

[Orthologs]
- ATP-dependent phosphofructokinase / diphosphate-dependent phosphofructokinase (pfk, pfp, K21071)
- diphosphate-dependent phosphofructokinase (pfp, PFP, K00895): Arabidopsis AT1G12000, AT1G20950, AT1G76550, MEE51

[History]
- EC 2.7.1.90 created 1976

[References]
- Reeves RE et al. 6-phosphofructokinase (pyrophosphate). Properties of the enzyme from Entamoeba histolytica and its reaction mechanism. J Biol Chem 251:2958-62 (1976) PMID:178659
- Reeves RE et al. Pyrophosphate:D-fructose 6-phosphate 1-phosphotransferase. A new enzyme with the glycolytic function of 6-phosphofructokinase. J Biol Chem 249:7737-41 (1974) PMID:4372217
- Carlisle SM et al. Pyrophosphate-dependent phosphofructokinase. Conservation of protein sequence between the alpha- and beta-subunits and with the ATP-dependent phosphofructokinase. J Biol Chem 265:18366-71 (1990) PMID:2170409
- Ladror US et al. Cloning, sequencing, and expression of pyrophosphate-dependent phosphofructokinase from Propionibacterium freudenreichii. J Biol Chem 266:16550-5 (1991) PMID:1653240
- Siebers B et al. PPi-dependent phosphofructokinase from Thermoproteus tenax, an archaeal descendant of an ancient line in phosphofructokinase evolution. J Bacteriol 180:2137-43 (1998) PMID:9555897
